Automatic matches of the figure's words to Homo sapiens gene names (unchecked): AGT, GCA, HPR, TKT, EDA, GPI

Caption: Schematic representation of the central carbon metabolism network, which was implemented in the multi-level kinetic model of Synechocystis. Blue indicates the reactions catalyzed by phosphoketolase. The model includes the Calvin-Benson cycle, glycogen synthesis (sink from glucose-6-phosphate), photorespiratory pathways, phosphoketolase pathway, glycolysis, the oxidative pentose pathway, Entner–Doudoroff pathway and sink reactions (representing the adjacent pathway and the calculation of biomass production). The reversibility of a particular reaction is indicated by two small arrows. Purple indicates the involved enzymes: RuBisCO ribulose-1,5-bisphosphate carboxylase oxygenase, PGK phosphoglycerate kinase, GAP glyceraldehyde-3-phosphate dehydrogenase, TPI triose-phosphate isomerase, ALDO aldolase, FBPase fructose-1,6 bisphosphatase, PFK phosphofructokinase, TKT transketolase, SBPase sedoheptulose-1,7 bisphosphatase, RPI phosphopentose isomerase, PPE phosphopentose epimerase, PRK phosphoribulokinase, GPI glucose-6-phosphate isomerase, G6PD glucose-6-phosphate dehydrogenase, PGD phosphogluconate dehydrogenase, PGPase phosphoglycolate phosphatase, PKET phosphoketolase, GOX glycolate oxidase, SGAT serineglyoxylate transaminase, HPR hydroxypyruvate reductase, GLYK glycerate kinase, AGT alanineglyoxylate transaminase, TSS tartronatesemialdehyde synthase, TSR tartronatesemialdehyde reductase, SHMT serine hydroxymethyltransferase, GLOX glyoxylate oxidase, PSAT* phosphoserine transaminase, PGM phosphoglycerate mutase, ENO enolase, EDD 6P-gluconate dehydratase, EDA 2-keto-3-deoxygluconate-6-phosphate aldolase (EDD and EDA are currently simplified into a single reaction in the model). Open book symbol indicates an involvement of metabolite in other reaction(s). The scheme was created in SimBiology toolbox of MATLAB 2010b (The MathWorks, Inc., Natick, Massachusetts, United States of America), http://www.mathworks.com.
Paper: A new insight into role of phosphoketolase pathway in Synechocystis sp. PCC 6803. Anushree Bachhar, et al. Sci Rep. 2020;10:22018. PMC7744508, F1
Pathway figure: Central carbon metabolism network, which was implemented in the multi-level kinetic model of Synechocystis
